# H2-Q2
Organism: Mus musculus

Receptors in cell-cell communication lists:
1. Cd8a (T-cell surface glycoprotein CD8 alpha chain): listed by CellChatDB v2; MHC-I signalling; cell-cell contact; KEGG: mmu04514
2. Cd8b1: listed by CellChatDB v2; MHC-I signalling; cell-cell contact; KEGG: mmu04514
3. Kir3dl1 (Killer cell immunoglobulin-like receptor 3DL1): listed by CellChatDB v2; MHC-I signalling; cell-cell contact; PMID 28484462